1-octadecanoylglycerol + H2O = octadecanoate + glycerol + H(+)
Rhea reaction RHEA:38363

Left side:
- 1-octadecanoylglycerol [1-monostearoylglycerol]: CHEBI:75555; formula C21H42O4, charge 0; SMILES CCCCCCCCCCCCCCCCCC(=O)OCC(O)CO
- H2O [water]: CHEBI:15377; formula H2O, charge 0; SMILES O
Right side:
- octadecanoate: CHEBI:25629; formula C18H35O2, charge -1; SMILES CCCCCCCCCCCCCCCCCC(=O)[O-]
- glycerol: CHEBI:17754; formula C3H8O3, charge 0; SMILES OCC(O)CO
- H(+) [hydron]: CHEBI:15378; formula H, charge 1; SMILES [H+]
Reaction SMILES (left to right): CCCCCCCCCCCCCCCCCC(=O)OCC(O)CO.[H]O[H]>>CCCCCCCCCCCCCCCCCC(=O)[O-].OCC(O)CO.[H+]
Status: approved, chemically balanced.
Gene Ontology function: GO:0047372 monoacylglycerol lipase activity
Specific form of: a 1-acylglycerol + H2O = glycerol + a fatty acid + H(+) (RHEA:34019)

Enzymes curated in Swiss-Prot (12 proteins, 9 organisms):
- Homo sapiens (Human): ABHD12, Lysophosphatidylserine lipase ABHD12 (Q8N2K0; physiological direction left-to-right; experimental; PMID:30237167); MGLL, Monoglyceride lipase (Q99685; physiological direction left-to-right; experimental; PMID:20079333)
- Mus musculus (Mouse): Mgll, Monoglyceride lipase (O35678; physiological direction left-to-right; by similarity); Abhd12, Lysophosphatidylserine lipase ABHD12 (Q99LR1; physiological direction left-to-right; experimental; PMID:30237167)
- Saccharomyces cerevisiae (strain ATCC 204508 / S288c) (Baker's yeast): MGL2, Monoacylglycerol lipase (Q03649; physiological direction left-to-right; experimental; PMID:26991558)
- Bos taurus (Bovine): ABHD12, Lysophosphatidylserine lipase ABHD12 (Q08DW9; by similarity)
- Danio rerio (Zebrafish) (Brachydanio rerio): abhd12, Lysophosphatidylserine lipase ABHD12 (Q08C93; by similarity)
- Gallus gallus (Chicken): ABHD12, Lysophosphatidylserine lipase ABHD12 (Q5ZIN0; by similarity)
- Macaca fascicularis (Crab-eating macaque) (Cynomolgus monkey): ABHD12, Lysophosphatidylserine lipase ABHD12 (Q4R766; by similarity)
- Rattus norvegicus (Rat): Abhd12, Lysophosphatidylserine lipase ABHD12 (Q6AYT7; by similarity); Mgll, Monoglyceride lipase (Q8R431; by similarity)
- Xenopus tropicalis (Western clawed frog) (Silurana tropicalis): abhd12, Lysophosphatidylserine lipase ABHD12 (B4F753; by similarity)

Literature: PMID:26991558, PMID:30237167, PMID:20079333
